MNXR158642: Acetyl Coenzyme A C-Acyltransferase

Reaction: acetyl-CoA (MNXM1104266) + nonanoyl-CoA (MNXM1104669) = CoA (MNXM727276) + 3-Oxoundecanoyl Coenzyme A (MNXM744557)
Mass and charge balanced.
Compounds:
- acetyl-CoA (MNXM1104266; chebi:57288), C23H34N7O17P3S, charge -4, SMILES CC(=O)SCCNC(=O)CCNC(=O)[C@H](O)C(C)(C)COP(=O)([O-])OP(=O)([O-])OC[C@H]1O[C@@H](N2C=NC3=C2N=CN=C3N)[C@H](O)[C@@H]1OP(=O)([O-])[O-]
- nonanoyl-CoA (MNXM1104669; chebi:76291), C30H48N7O17P3S, charge -4, SMILES CCCCCCCCC(=O)SCCNC(=O)CCNC(=O)[C@H](O)C(C)(C)COP(=O)([O-])OP(=O)([O-])OC[C@H]1O[C@@H](N2C=NC3=C2N=CN=C3N)[C@H](O)[C@@H]1OP(=O)([O-])[O-]
- CoA (MNXM727276; chebi:57287), C21H32N7O16P3S, charge -4, SMILES CC(C)(COP(=O)([O-])OP(=O)([O-])OC[C@H]1O[C@@H](N2C=NC3=C2N=CN=C3N)[C@H](O)[C@@H]1OP(=O)([O-])[O-])[C@@H](O)C(=O)NCCC(=O)NCCS
- 3-Oxoundecanoyl Coenzyme A (MNXM744557; biggM:M00911), C32H50N7O18P3S, charge -4, SMILES CCCCCCCCC(=O)CC(=O)SCCNC(=O)CCNC(=O)[C@H](O)C(C)(C)COP(=O)([O-])OP(=O)([O-])OC[C@H]1O[C@@H](N2C=NC3=C(N)N=CN=C32)[C@H](O)[C@@H]1OP(=O)([O-])[O-]

The same reaction in each source database:
- BiGG HMR_3193 (Acetyl Coenzyme A C-Acyltransferase): Acetyl-CoA + Nonanoyl Coenzyme A = Coenzyme A + 3-Oxoundecanoyl Coenzyme A
- VMH HMR_3193: Coenzyme A + 3-Oxoundecanoyl Coenzyme A => Acetyl-CoA + Nonanoyl-CoA
